Organism: Homo sapiens

Regulation collected from pathway and interaction resources:
Binding partners, no direction known: CFAP45 [HINT, HuRI; PMID 36191189]

Intercellular roles and location: intracellular, ion channel, transporter

Target: ENKUR
Identifier: Q8TC29
Protein name: Enkurin